Guanosine
Danio rerio, Comparative Toxicogenomics Database, MeSH D006151

Effects on cell and tissue processes:
- [Cadmium affects metabolic process] which results in increased abundance of Guanosine, in Intestines (PMID 39288879)
- [[Cadmium co-treated with [Polypropylenes results in increased abundance of Microplastics]] affects metabolic process] which results in increased abundance of Guanosine, in Intestines (PMID 39288879)
- [azo rubin S affects nucleoside metabolic process] which results in increased abundance of Guanosine, in Embryo, Nonmammalian (PMID 35146542)
